# NEK9 (NIMA related kinase 9)

Organism: Homo sapiens
Source: iPTMnet

Substrates (phosphorylation sites) (4):
- NEDD1 (NEDD1 gamma-tubulin ring complex targeting factor): S377 (neXtProt); PMID 22818914
- NEK6 (NIMA related kinase 6): S206 (HPRD); S206 (neXtProt); S206 (SIGNOR); S206 (UniProt); PMID 12840024, 12101123
- NEK7 (NIMA related kinase 7): S195 (HPRD); S195 (SIGNOR); S195 (UniProt); PMID 12840024, 18452278, 18691976
- NEK9 (NIMA related kinase 9): S29 (HPRD); S332 (HPRD); S735 (HPRD); S868 (HPRD); T333 (HPRD); T335 (HPRD); T358 (HPRD); T886 (HPRD); T210 (neXtProt); S944 (SIGNOR); T210 (SIGNOR); T210 (UniProt); PMID 17192257, 18691976, 18669648, 19651622, 20068231, 18767875, 19413330, 14660563, 21454704
